Adaptor complex AP-1
Organism: Saccharomyces cerevisiae S288C
Complex Portal accession: CPX-532
Also called: Adapter complex AP-1

Plays a central role in clathrin-coated vesicle formation by coupling coat assembly and cargo collection. Binds short linear motifs on cargo proteins and incorporates them into the clathrin coat of forming vesicles. Mediates the bi-directional transfer of membrane proteins between the trans-Golgi network and the early endosome. Related complexes AP-1 and AP-1R (CPX-533) differ only in the mu chain and sort different cargoes: for example, only AP-1 binds and transports chitin synthase 3 (CHS3, P29465) and the salt stress-induced hydrophobic SNA2 protein (P56508).

Properties: Consists of a core complex with two appendages projecting from the large (L) subunits via flexible linkers which bind a variety of regulatory proteins which may contribute to substrate specificity.

Gene Ontology: AP-1 adaptor complex (GO:0030121); vesicle targeting, trans-Golgi to endosome (GO:0048203); clathrin binding (GO:0030276)

Components:
APS1 (AP-1 complex subunit sigma-1, UniProt P35181)
APL2 (AP-1 complex subunit beta-1, UniProt P36000)
APM1 (AP-1 complex subunit mu-1-I, UniProt Q00776)
APL4 (AP-1 complex subunit gamma-1, UniProt Q12028)

Evidence: biological system reconstruction evidence based on inference from background scientific knowledge used in manual assertion (ECO:0005547)
References: PMID 10564262